ELP2: innate immunity interactions
Curated in InnateDB. Organism: Homo sapiens.

ELP2 interacts with IKBKAP (physical association). anti tag coimmunoprecipitation, embryonic kidney cell line, PMID 18303054; affinity chromatography technology, PMID 19834596; affinity chromatography technology, PMID 18303054